Type: peptide

Targets:
1. Interleukin-17 receptor [IL17RA|IL17RC] (agonist; human)
2. COVA322 (binding; pKd 10.4; human; PMID 26390837)

Ligand: IL-17A